Kinetic measurements of one enzymatic reaction
Homo sapiens: beta-N-acetylglucosaminylglycopeptide beta-1,4-galactosyltransferase (EC 2.4.1.38), B4GALT2 (O60909). Source: Glycosyltransferase activities and the differentiation of human promyelocytic (HL60) cells by retinoic acid and a phorbol ester (PMID 6404253).
  - forward direction; tissue HL-60 cell; pH 6, 37 °C; Km(UDPgalactose) 1.3e-05 M, concentration(Fetuin) 3.3 mg/ml, concentration(UDPgalactose) 0 to 5e-05 M, concentration(unknown compound) 0.21 to 1.25 mg/ml

Reaction: UDPgalactose + Fetuin <-> UDP + Fetuin (SABIO-RK)